Text mining of the figure suggests these Homo sapiens genes: CD14, TBK1, IRF7, IRF6

Caption: An overview of the inhibition of the type I interferon (IFN) pathway of Kaposi's sarcoma-associated herpesvirus (KSHV). After endocytosis, Toll-like receptor (TLR) 3 responds to the uncoating of endocytosed viral particles in the endosome, resulting in the phosphorylation of TLR3. TLR3 then homodimerizes, binds to CD14, and activates TANK-binding kinase 1 (TBK1/IKKE), leading to the phosphorylation of IFN regulatory factor (IRF)3. IRF3 then homodimerizes and translocates to the nucleus, where it binds to p300/CBP, turning on IFN-β gene expression. TBK1 also phosphorylates IRF7, causing it to homodimerize and translocate to the nucleus, where it binds to the IFN-α promoter. Additionally, IRF7 can heterodimerize with IRF3, upon which the complex translocates to the nucleus to activate the IFN-β promoter. The newly expressed IFN-α and IFN-β genes then bind to the IFN-α receptor in both paracrine and autocrine manners, resulting in the phosphorylation and activation of STAT1 and STAT2, which recruit IRF9 to form the IFN-stimulating gene factor 3 (ISGF3) complex. ISGF3 binds to IFN-stimulated response elements (ISRE) and induces IFN-stimulating genes, such as IRF7. Among the KSHV-encoded vIRF proteins, vIRF3 specifically suppresses IRF7 transcriptional activity, whereas vIRF1 and vIRF2 inhibit the induction of the IFN-β promoter by IRF3.
Paper: Viral Interferon Regulatory Factors. Hye-Ra Lee, et al. J Interferon Cytokine Res. 2009 Sep;29(9):621-627. PMC2956608, FIG. 1
Pathway figure: Inhibition of the type I interferon (IFN) pathway of Kaposi's sarcoma-associated herpesvirus (KSHV)
